Malondialdehyde (part 11 of 14)
Rattus norvegicus, Comparative Toxicogenomics Database, MeSH D008315

- Hemin inhibits the reaction [[[[Oxygen deficiency co-treated with Blood Glucose deficiency] co-treated with [Oxygen co-treated with Blood Glucose]] results in increased lipid oxidation] which results in increased abundance of Malondialdehyde], in Liver (PMID 26747958)
- Hemin inhibits the reaction [zinc protoporphyrin promotes the reaction [[Lipopolysaccharides results in increased lipid oxidation] which results in increased abundance of Malondialdehyde]], in Lung (PMID 27830717)
- Heparin, Low-Molecular-Weight inhibits the reaction [[Taurocholic Acid results in increased lipid oxidation] which results in increased abundance of Malondialdehyde], in Pancreas (PMID 32351125)
- herbacetin inhibits the reaction [[Cyclophosphamide results in increased lipid oxidation] which results in increased abundance of Malondialdehyde], in Kidney (PMID 36198566)
- hesperetin inhibits the reaction [[1,2-Dimethylhydrazine results in increased lipid oxidation] which results in increased abundance of Malondialdehyde], in Colon, Intestinal Mucosa (PMID 35567572)
- Hesperidin inhibits the reaction [[abamectin results in increased lipid oxidation] which results in increased abundance of Malondialdehyde], in Testis (PMID 34748272)
- Hesperidin inhibits the reaction [[Dichlorvos results in increased lipid oxidation] which results in increased abundance of Malondialdehyde], in Liver (PMID 39733793)
- Hesperidin inhibits the reaction [[Diethylhexyl Phthalate results in increased lipid oxidation] which results in increased abundance of Malondialdehyde], in Testis (PMID 32050098)
- Hesperidin inhibits the reaction [[[Diethylnitrosamine co-treated with ferric nitrilotriacetate] results in increased lipid oxidation] which results in increased abundance of Malondialdehyde], in Kidney (PMID 30098279)
- Hesperidin inhibits the reaction [[Ethanol results in increased lipid oxidation] which results in increased abundance of Malondialdehyde], in Heart (PMID 30368987)
- Hesperidin inhibits the reaction [[Finasteride affects lipid oxidation] which results in increased abundance of Malondialdehyde], in Testis (PMID 38216069)
- Hesperidin inhibits the reaction [[Finasteride results in increased lipid oxidation] which results in increased abundance of Malondialdehyde], in Testis (PMID 33003968)
- Hesperidin inhibits the reaction [[Isoproterenol results in increased lipid oxidation] which results in increased abundance of Malondialdehyde], in Heart (PMID 30623541)
- Hesperidin inhibits the reaction [[Paclitaxel results in increased lipid oxidation] which results in increased abundance of Malondialdehyde], in Testis (PMID 36966900)
- [Hesperidin results in increased lipid oxidation] which results in increased abundance of Malondialdehyde, in Testis (PMID 33003968)
- HIF1A protein affects the reaction [[[Isoniazid co-treated with Rifampin co-treated with Pyrazinamide co-treated with Ethambutol] results in increased lipid oxidation] which results in increased abundance of Malondialdehyde], in Hepatocytes, Cell Line (PMID 36878459)
- HMOX1 protein promotes the reaction [diallyl trisulfide inhibits the reaction [[[Oxygen deficiency co-treated with Glucose deficiency] results in increased lipid oxidation] which results in increased abundance of Malondialdehyde]], in Neural Stem Cells, Cell Line, Tumor (PMID 25896937)
- [Hydrogen Peroxide co-treated with Enzymes and Coenzymes] promotes the reaction [[Flutamide results in increased lipid oxidation] which results in increased abundance of Malondialdehyde], in Hepatocytes, Cells, Cultured (PMID 25371773)
- [Hydrogen Peroxide results in increased lipid oxidation] which results in increased abundance of Malondialdehyde, in PC12 Cells (PMID 24437944, 36305173)
- [Hydrogen Peroxide results in increased lipid oxidation] which results in increased abundance of Malondialdehyde, in Myoblasts, Cardiac, Cell Line (PMID 28544404)
- [Hydrogen Peroxide results in increased lipid oxidation] which results in increased abundance of Malondialdehyde, in Liver (PMID 28163957)
- [Hydrogen Peroxide results in increased lipid oxidation] which results in increased abundance of Malondialdehyde, in Serum (PMID 28163957)
- [Hydrogen Peroxide results in increased lipid oxidation] which results in increased abundance of Malondialdehyde, in Granulosa Cells, Cells, Cultured (PMID 31326407)
- [Hydrogen Peroxide results in increased lipid oxidation] which results in increased abundance of Malondialdehyde, in Heart, Mitochondria (PMID 34431445)
- hyperforin inhibits the reaction [[aluminum maltolate results in increased lipid oxidation] which results in increased abundance of Malondialdehyde], in PC12 Cells (PMID 30481499)
- hyperoside inhibits the reaction [[Hydrogen Peroxide results in increased lipid oxidation] which results in increased abundance of Malondialdehyde], in Granulosa Cells, Cells, Cultured (PMID 31326407)
- Ibuprofen inhibits the reaction [[Carbon Tetrachloride results in increased lipid oxidation] which results in increased abundance of Malondialdehyde], in Liver (PMID 21360558)
- [imidacloprid results in increased lipid oxidation] which results in increased abundance of Malondialdehyde, in Hippocampus (PMID 39002876)
- Imipramine inhibits the reaction [[[Flavin Mononucleotide co-treated with Sodium Chloride co-treated with Edetic Acid co-treated with ammonium ferrous sulfate co-treated with NADP metabolite co-treated with Enzymes and Coenzymes] results in increased lipid oxidation] which results in increased abundance of Malondialdehyde] (PMID 106178)
- Indomethacin inhibits the reaction [[Carrageenan results in increased lipid oxidation] which results in increased abundance of Malondialdehyde], in Foot (PMID 34789018)
- Indomethacin inhibits the reaction [[Deoxycholic Acid results in increased lipid oxidation] which results in increased abundance of Malondialdehyde], in Colon, Intestinal Mucosa (PMID 6438153)
- Indomethacin inhibits the reaction [[Vanadates results in increased lipid oxidation] which results in increased abundance of Malondialdehyde], in Testis (PMID 34431458)
- [Indomethacin results in decreased lipid oxidation] which results in decreased abundance of Malondialdehyde, in Colon, Intestinal Mucosa (PMID 6438153)
- [Iron-Dextran Complex results in increased lipid oxidation] which results in increased abundance of Malondialdehyde, in Spleen (PMID 23525258)
- [[Isoniazid co-treated with Rifampin co-treated with Pyrazinamide co-treated with Ethambutol] results in increased lipid oxidation] which results in increased abundance of Malondialdehyde, in Liver (PMID 36878459)
- [[Isoniazid co-treated with Rifampin co-treated with Pyrazinamide co-treated with Ethambutol] results in increased lipid oxidation] which results in increased abundance of Malondialdehyde, in Hepatocytes, Cell Line (PMID 36878459)
- [[isoniazid, pyrazinamide, rifampin drug combination co-treated with Ethambutol] results in increased lipid oxidation] which results in increased abundance of Malondialdehyde, in Testis (PMID 34118364)
- [Isoproterenol results in increased lipid oxidation] which results in increased abundance of Malondialdehyde, in Heart (PMID 23872883, 24026955, 27527349)
- [Isoproterenol results in increased lipid oxidation] which results in increased abundance of Malondialdehyde, in Myocardium (PMID 32007421)
- [K075 compound results in increased lipid oxidation] which results in increased abundance of Malondialdehyde, in Serum (PMID 38992768)
- KEAP1 protein inhibits the reaction [diosmetin inhibits the reaction [[[Oxygen deficiency co-treated with Glucose deficiency] results in increased lipid oxidation] which results in increased abundance of Malondialdehyde]], in PC12 Cells (PMID 35191607)
- [Ketamine results in increased lipid oxidation] which results in increased abundance of Malondialdehyde, in PC12 Cells (PMID 36305173)
- [Ketamine results in increased lipid oxidation] which results in increased abundance of Malondialdehyde, in Cerebral Cortex (PMID 36305173)
- [Ketamine results in increased lipid oxidation] which results in increased abundance of Malondialdehyde, in Hippocampus (PMID 36305173)
- [Ketamine results in increased lipid oxidation] which results in increased abundance of Malondialdehyde, in Testis (PMID 32153215)
- Lactulose inhibits the reaction [[Methamphetamine results in increased lipid oxidation] which results in increased abundance of Malondialdehyde], in Corpus Striatum (PMID 30450033)
- Lactulose inhibits the reaction [[Thioacetamide results in increased lipid oxidation] which results in increased abundance of Malondialdehyde], in Brain (PMID 35961375)
- Lactulose inhibits the reaction [[Thioacetamide results in increased lipid oxidation] which results in increased abundance of Malondialdehyde], in Liver (PMID 35961375)
- [lanthanum chloride results in increased lipid oxidation] which results in increased abundance of Malondialdehyde, in Hippocampus (PMID 35090998)
- lead acetate promotes the reaction [[Zinc Oxide results in increased lipid oxidation] which results in increased abundance of Malondialdehyde], in Thyroid Gland (PMID 34553816)
- [[lead acetate results in increased abundance of Lead] which results in increased lipid oxidation] which results in increased abundance of Malondialdehyde, in Choroid Plexus, Epithelial Cells, Cell Line, Transformed (PMID 36642386)
- [lead acetate results in increased lipid oxidation] which results in increased abundance of Malondialdehyde, in Neocortex (PMID 22197700)
- [lead acetate results in increased lipid oxidation] which results in increased abundance of Malondialdehyde, in Cerebellar Cortex (PMID 22197700)
- [lead acetate results in increased lipid oxidation] which results in increased abundance of Malondialdehyde, in Hippocampus (PMID 22197700)
- [lead acetate results in increased lipid oxidation] which results in increased abundance of Malondialdehyde, in Blood (PMID 24222729)
- [lead acetate results in increased lipid oxidation] which results in increased abundance of Malondialdehyde, in Liver (PMID 28817314)
- [lead acetate results in increased lipid oxidation] which results in increased abundance of Malondialdehyde, in Testis (PMID 31054310, 34051273, 37471654)
- [lead acetate results in increased lipid oxidation] which results in increased abundance of Malondialdehyde, in Hippocampus, Astrocytes, Cells, Cultured (PMID 32879255)
- [lead acetate results in increased lipid oxidation] which results in increased abundance of Malondialdehyde, in Thyroid Gland (PMID 34553816)
- [[Lead co-treated with Cadmium co-treated with Mercury co-treated with Arsenic] results in increased lipid oxidation] which results in increased abundance of Malondialdehyde, in Liver (PMID 37676925)
- [lead nitrate results in increased lipid oxidation] which results in increased abundance of Malondialdehyde, in Kidney Tubules, Proximal, Cells, Cultured (PMID 24505050)
- [lead nitrate results in increased lipid oxidation] which results in increased abundance of Malondialdehyde, in Kidney (PMID 23315276)
- Limonene inhibits the reaction [[Carbon Tetrachloride results in increased lipid oxidation] which results in increased abundance of Malondialdehyde], in Liver (PMID 29251412)
- Linagliptin inhibits the reaction [[Cisplatin results in increased lipid oxidation] which results in increased abundance of Malondialdehyde], in Kidney (PMID 39102946)
- linalool inhibits the reaction [[Methamphetamine results in increased lipid oxidation] which results in increased abundance of Malondialdehyde], in Hypothalamus (PMID 37729970)
- Lipids promotes the reaction [sesamol inhibits the reaction [[Carbon Tetrachloride results in increased lipid oxidation] which results in increased abundance of Malondialdehyde]], in Liver (PMID 25410024)
- [lipopolysaccharide, Escherichia coli O111 B4 results in increased lipid oxidation] which results in increased abundance of Malondialdehyde, in Heart (PMID 26089034)
- [Lipopolysaccharides results in increased lipid oxidation] which results in increased abundance of Malondialdehyde, in Brain (PMID 11401418)
- [Lipopolysaccharides results in increased lipid oxidation] which results in increased abundance of Malondialdehyde, in Lung (PMID 27830717)
- [Lipopolysaccharides results in increased lipid oxidation] which results in increased abundance of Malondialdehyde, in Macrophages, Alveolar, Cell Line (PMID 27830717)
- [Lipopolysaccharides results in increased lipid oxidation] which results in increased abundance of Malondialdehyde, in Serum (PMID 34464015)
- [Lipopolysaccharides results in increased lipid oxidation] which results in increased abundance of Malondialdehyde (PMID 37148149)
- liquiritigenin inhibits the reaction [[Monocrotaline results in increased lipid oxidation] which results in increased abundance of Malondialdehyde], in Liver (PMID 29908794)
- liquiritin inhibits the reaction [[Monocrotaline results in increased lipid oxidation] which results in increased abundance of Malondialdehyde], in Liver (PMID 29908794)
- [Loperamide results in increased lipid oxidation] which results in increased abundance of Malondialdehyde, in Heart (PMID 30597669)
- Losartan inhibits the reaction [[Tobacco Smoke Pollution results in increased lipid oxidation] which results in increased abundance of Malondialdehyde], in Lung (PMID 32812458)
- Losartan promotes the reaction [Dexamethasone inhibits the reaction [[Tobacco Smoke Pollution results in increased lipid oxidation] which results in increased abundance of Malondialdehyde]], in Lung (PMID 32812458)
- Lovastatin inhibits the reaction [[Glyoxal results in increased lipid oxidation] which results in increased abundance of Malondialdehyde], in Liver, Mitochondria (PMID 34165024)
- Luteolin inhibits the reaction [[Doxorubicin results in increased lipid oxidation] which results in increased abundance of Malondialdehyde], in Liver (PMID 33827303)
- Luteolin inhibits the reaction [[Doxorubicin results in increased lipid oxidation] which results in increased abundance of Malondialdehyde], in Kidney (PMID 33827303)
- lycium barbarum polysaccharide inhibits the reaction [[2,4-Dichlorophenoxyacetic Acid results in increased lipid oxidation] which results in increased abundance of Malondialdehyde], in Serum (PMID 34464015, 36214342)
- Lycopene inhibits the reaction [[Atrazine results in increased lipid oxidation] which results in increased abundance of Malondialdehyde], in Adrenal Cortex (PMID 27102619)
- Lycopene inhibits the reaction [[Benzo(a)pyrene results in increased lipid oxidation] which results in increased abundance of Malondialdehyde], in Testis (PMID 31568845)
- [Magnesium Oxide results in increased lipid oxidation] which results in increased abundance of Malondialdehyde, in Liver (PMID 29282847)
- [Magnesium Oxide results in increased lipid oxidation] which results in increased abundance of Malondialdehyde, in Kidney (PMID 29282847)
- [Malathion results in increased lipid oxidation] which results in increased abundance of Malondialdehyde, in Blood (PMID 28987951)
- [Malathion results in increased lipid oxidation] which results in increased abundance of Malondialdehyde, in Liver (PMID 28987951)
- [Malathion results in increased lipid oxidation] which results in increased abundance of Malondialdehyde, in Testis (PMID 28987951)
- [Malathion results in increased lipid oxidation] which results in increased abundance of Malondialdehyde, in Brain (PMID 28987951)
- [Malathion results in increased lipid oxidation] which results in increased abundance of Malondialdehyde, in Kidney (PMID 28987951)
- manganese chloride inhibits the reaction [[[Flavin Mononucleotide co-treated with Sodium Chloride co-treated with Edetic Acid co-treated with ammonium ferrous sulfate co-treated with NADP metabolite co-treated with Enzymes and Coenzymes] results in increased lipid oxidation] which results in increased abundance of Malondialdehyde] (PMID 106178)
- [manganese(III)-tetrakis(4-benzoic acid)porphyrin results in decreased lipid oxidation] which results in decreased abundance of Malondialdehyde, in Liver (PMID 22955229)
- mangiferin inhibits the reaction [[Methotrexate results in increased lipid oxidation] which results in increased abundance of Malondialdehyde], in Kidney (PMID 36249937)
- Melatonin inhibits the reaction [[Aluminum Chloride results in increased lipid oxidation] which results in increased abundance of Malondialdehyde], in Liver (PMID 35526705)
- Melatonin inhibits the reaction [[Aluminum Chloride results in increased lipid oxidation] which results in increased abundance of Malondialdehyde], in Kidney (PMID 35526705)
- Melatonin inhibits the reaction [[Aluminum Chloride results in increased lipid oxidation] which results in increased abundance of Malondialdehyde], in Brain (PMID 35526705)
- Melatonin inhibits the reaction [[[Dietary Fats co-treated with Ethanol] results in increased lipid oxidation] which results in increased abundance of Malondialdehyde], in Hippocampus (PMID 30372842)
- Melatonin inhibits the reaction [[Dietary Fats results in increased lipid oxidation] which results in increased abundance of Malondialdehyde], in Hippocampus (PMID 30372842)
- Melatonin inhibits the reaction [[Ethanol results in increased lipid oxidation] which results in increased abundance of Malondialdehyde], in Hippocampus (PMID 30372842)
- Melatonin inhibits the reaction [[[sodium arsenite results in increased abundance of Arsenic] which results in increased lipid oxidation] which results in increased abundance of Malondialdehyde], in Aorta (PMID 35598369)
- Melatonin inhibits the reaction [[[sodium arsenite results in increased abundance of Arsenic] which results in increased lipid oxidation] which results in increased abundance of Malondialdehyde], in Liver (PMID 38229313)
- Melatonin inhibits the reaction [[sodium arsenite results in increased lipid oxidation] which results in increased abundance of Malondialdehyde], in Testis (PMID 24318767)
- Melatonin inhibits the reaction [[Streptozocin results in increased lipid oxidation] which results in increased abundance of Malondialdehyde], in Liver (PMID 26286521)
- Melatonin promotes the reaction [Zinc Sulfate inhibits the reaction [[Aluminum Chloride results in increased lipid oxidation] which results in increased abundance of Malondialdehyde]], in Liver (PMID 35526705)
- Melatonin promotes the reaction [Zinc Sulfate inhibits the reaction [[Aluminum Chloride results in increased lipid oxidation] which results in increased abundance of Malondialdehyde]], in Kidney (PMID 35526705)
- Melatonin promotes the reaction [Zinc Sulfate inhibits the reaction [[Aluminum Chloride results in increased lipid oxidation] which results in increased abundance of Malondialdehyde]], in Brain (PMID 35526705)
- [mephedrone results in increased lipid oxidation] which results in increased abundance of Malondialdehyde, in Frontal Lobe (PMID 25817894)
- Mercuric Chloride inhibits the reaction [[[Flavin Mononucleotide co-treated with Sodium Chloride co-treated with Edetic Acid co-treated with ammonium ferrous sulfate co-treated with NADP metabolite co-treated with Enzymes and Coenzymes] results in increased lipid oxidation] which results in increased abundance of Malondialdehyde] (PMID 106178)
- [Mercuric Chloride results in increased lipid oxidation] which results in increased abundance of Malondialdehyde, in Lung (PMID 39105374)
- [Mercuric Chloride results in increased lipid oxidation] which results in increased abundance of Malondialdehyde, in Testis (PMID 39096083)
- Metformin inhibits the reaction [[[Fructose co-treated with Streptozocin] results in increased lipid oxidation] which results in increased abundance of Malondialdehyde], in Testis (PMID 33823243)
- Metformin inhibits the reaction [[[Streptozocin co-treated with Fructose] results in increased lipid oxidation] which results in increased abundance of Malondialdehyde], in Kidney (PMID 30551545)
- Metformin inhibits the reaction [[Streptozocin results in increased lipid oxidation] which results in increased abundance of Malondialdehyde], in Kidney (PMID 38602238)
- [Methamphetamine results in increased lipid oxidation] which results in increased abundance of Malondialdehyde, in PC12 Cells (PMID 27565679)
- [Methamphetamine results in increased lipid oxidation] which results in increased abundance of Malondialdehyde, in Corpus Striatum (PMID 30450033)
- [Methamphetamine results in increased lipid oxidation] which results in increased abundance of Malondialdehyde, in Hypothalamus (PMID 37729970)
- [[Methionine deficiency co-treated with Choline deficiency] results in increased lipid oxidation] which results in increased abundance of Malondialdehyde, in Liver (PMID 26695085)
- Methotrexate inhibits the reaction [[Freund's Adjuvant results in increased lipid oxidation] which results in increased abundance of Malondialdehyde], in Hindlimb, Foot (PMID 32061742)
- [Methotrexate results in increased lipid oxidation] which results in increased abundance of Malondialdehyde, in Ileum (PMID 26517535)
- [Methotrexate results in increased lipid oxidation] which results in increased abundance of Malondialdehyde, in Hippocampus (PMID 37341015)
- [Methotrexate results in increased lipid oxidation] which results in increased abundance of Malondialdehyde, in Kidney (PMID 36249937)
- [Methotrexate results in increased lipid oxidation] which results in increased abundance of Malondialdehyde, in Ovary (PMID 33745333)
- [Methotrexate results in increased lipid oxidation] which results in increased abundance of Malondialdehyde, in Uterus (PMID 33745333)
- [Methotrexate results in increased lipid oxidation] which results in increased abundance of Malondialdehyde, in Testis (PMID 37450014, 39043351)
- methylaniline inhibits the reaction [[[Flavin Mononucleotide co-treated with Sodium Chloride co-treated with Edetic Acid co-treated with ammonium ferrous sulfate co-treated with NADP metabolite co-treated with Enzymes and Coenzymes] results in increased lipid oxidation] which results in increased abundance of Malondialdehyde] (PMID 106178)
- Methylene Blue inhibits the reaction [[Paraquat results in increased lipid oxidation] which results in increased abundance of Malondialdehyde], in Liver (PMID 25943564)
- [Methylmalonic Acid results in increased lipid oxidation] which results in increased abundance of Malondialdehyde, in Hippocampus (PMID 28223158)
- [methylmercuric chloride affects lipid oxidation] which results in increased abundance of Malondialdehyde, in Liver (PMID 38308452)
- [methylmercuric chloride affects lipid oxidation] which results in increased abundance of Malondialdehyde, in Kidney (PMID 38308452)
- [Methylnitrosourea affects lipid oxidation] which results in increased abundance of Malondialdehyde, in Mammary Glands, Animal (PMID 39197506)
- methyl palmitate inhibits the reaction [[estradiol 3-benzoate results in increased lipid oxidation] which results in increased abundance of Malondialdehyde], in Uterus (PMID 32967526)
- [Methylprednisolone results in increased lipid oxidation] which results in increased abundance of Malondialdehyde, in Femur (PMID 30291735)
- [[Microplastics results in increased abundance of Polystyrenes] which results in increased lipid oxidation] which results in increased abundance of Malondialdehyde, in Aorta (PMID 39087870)
- MIR135A2 mRNA inhibits the reaction [[[Oxygen deficiency co-treated with Glucose deficiency] results in increased lipid oxidation] which results in increased abundance of Malondialdehyde], in Cerebral Cortex, Neurons, Cells, Cultured (PMID 29719095)
- MIR30C1 mRNA inhibits the reaction [[[[Oxygen deficiency co-treated with Blood Glucose deficiency] co-treated with [Oxygen co-treated with Blood Glucose]] results in increased lipid oxidation] which results in increased abundance of Malondialdehyde], in Myocardium (PMID 34217758)
- [Mitogens results in increased lipid oxidation] which results in increased abundance of Malondialdehyde, in Liver (PMID 29760339)
- MitoTEMPO inhibits the reaction [[Cadmium results in increased lipid oxidation] which results in increased abundance of Malondialdehyde], in Kidney, Cell Line, Transformed (PMID 39025289)
- [Monocrotaline results in increased lipid oxidation] which results in increased abundance of Malondialdehyde, in Liver (PMID 29908794)
- montelukast inhibits the reaction [[lipopolysaccharide, Escherichia coli O111 B4 results in increased lipid oxidation] which results in increased abundance of Malondialdehyde], in Heart (PMID 26089034)
- montelukast inhibits the reaction [[Prednisolone results in increased lipid oxidation] which results in increased abundance of Malondialdehyde], in Liver (PMID 30276927)
- N-(1,2,3,5,6,7-hexahydro-S-indacen-4-ylcarbamoyl)-4-(2-hydroxy-2-propanyl)-2-furansulfonamide inhibits the reaction [[Dextran Sulfate results in increased lipid oxidation] which results in increased abundance of Malondialdehyde], in Colon (PMID 32470352)
- NADP inhibits the reaction [[[Flavin Mononucleotide co-treated with Sodium Chloride co-treated with Edetic Acid co-treated with ammonium ferrous sulfate co-treated with NADP metabolite co-treated with Enzymes and Coenzymes] results in increased lipid oxidation] which results in increased abundance of Malondialdehyde] (PMID 106178)
- [Nanotubes, Carbon results in increased lipid oxidation] which results in increased abundance of Malondialdehyde, in Testis, Spermatozoa (PMID 25410135)
- naringenin inhibits the reaction [[methylmercuric chloride affects lipid oxidation] which results in increased abundance of Malondialdehyde], in Liver (PMID 38308452)
- naringenin inhibits the reaction [[methylmercuric chloride affects lipid oxidation] which results in increased abundance of Malondialdehyde], in Kidney (PMID 38308452)
- naringin inhibits the reaction [[bisphenol A results in increased lipid oxidation] which results in increased abundance of Malondialdehyde], in Plasma (PMID 32428650)
- naringin inhibits the reaction [[Caffeine promotes the reaction [potassium bromate results in increased lipid oxidation]] which results in increased abundance of Malondialdehyde], in Kidney (PMID 37865952)
- naringin inhibits the reaction [[Cisplatin results in increased lipid oxidation] which results in increased abundance of Malondialdehyde], in Corpus Striatum (PMID 26120027)
- naringin inhibits the reaction [[[NG-Nitroarginine Methyl Ester co-treated with bisphenol A] results in increased lipid oxidation] which results in increased abundance of Malondialdehyde], in Plasma (PMID 32428650)
- naringin inhibits the reaction [[NG-Nitroarginine Methyl Ester results in increased lipid oxidation] which results in increased abundance of Malondialdehyde], in Plasma (PMID 32428650)
- naringin inhibits the reaction [[potassium bromate results in increased lipid oxidation] which results in increased abundance of Malondialdehyde], in Kidney (PMID 37865952)
- Nebivolol inhibits the reaction [[Cadmium results in increased lipid oxidation] which results in increased abundance of Malondialdehyde], in Liver (PMID 29408764)
- Nebivolol promotes the reaction [Alendronate inhibits the reaction [[Methylprednisolone results in increased lipid oxidation] which results in increased abundance of Malondialdehyde]], in Femur (PMID 30291735)
- NFE2L2 protein promotes the reaction [diallyl trisulfide inhibits the reaction [[[Oxygen deficiency co-treated with Glucose deficiency] results in increased lipid oxidation] which results in increased abundance of Malondialdehyde]], in Neural Stem Cells, Cell Line, Tumor (PMID 25896937)
- NFE2L2 protein promotes the reaction [diosmetin inhibits the reaction [[[Oxygen deficiency co-treated with Glucose deficiency] results in increased lipid oxidation] which results in increased abundance of Malondialdehyde]], in PC12 Cells (PMID 35191607)
- [[NG-Nitroarginine Methyl Ester co-treated with bisphenol A co-treated with naringin] results in increased lipid oxidation] which results in increased abundance of Malondialdehyde, in Plasma (PMID 32428650)
- [[NG-Nitroarginine Methyl Ester co-treated with bisphenol A] results in increased lipid oxidation] which results in increased abundance of Malondialdehyde, in Plasma (PMID 32428650)
